trans-1,2-Dichloroethene (cpd04168) in ModelSEED biochemistry

formula C2H2Cl2, charge 0, mass 96.0; SMILES Cl/C=C/Cl; InChIKey KFUSEUYYWQURPO-OWOJBTEDSA-N

Synonyms: trans-1,2-DCE; trans-Acetylene dichloride

KEGG C06791; MetaCyc TRANS-12-DCE

Formed in:
- H+ + TCE <=> Cl- + trans-1,2-Dichloroethene (rxn03791, EC 1.97.1.8)
- Cl- + Chloroethylene => H+ + trans-1,2-Dichloroethene (rxn03793, EC 1.97.1.-)
- H+ + Cl- + Chloroethylene + Acceptor <=> trans-1,2-Dichloroethene + Donor-H2 (rxn44576)